Curated chemical-gene interactions, Comparative Toxicogenomics Database
Organism: Mus musculus

Interactions in context:
- the compound inhibits the reaction [zinc chloride results in increased expression of PARP1 protein] (PMID 22253048)

Compound: Cibacron Blue F 3GA (MeSH C012842)
